MNXR187096: reaction in the MetaNetX namespace

Reaction: fenbendazole S-oxide + Flavin + H2O = fenbendazole + Reduced flavin + O2
Not balanced or not checked.
Compounds:
- fenbendazole S-oxide (MNXM1100592; chebi:35812), C15H13N3O3S, charge 0, SMILES COC(=O)NC1=NC2=CC(S(=O)C3=CC=CC=C3)=CC=C2N1
- Flavin (MNXM729101; seedM:cpd11630), C12H9N4O2*, charge 0, SMILES [*]N1C2=CC(C)=C(C)C=C2N=C2C(=O)NC(=O)N=C21
- H2O (WATER; mnx:WATER), H2O, charge 0, SMILES [H]O[H]
- fenbendazole (MNXM1100803; chebi:77092), C15H13N3O2S, charge 0, SMILES COC(=O)NC1=NC2=C(C=CC(SC3=CC=CC=C3)=C2)N1
- Reduced flavin (MNXM728242; seedM:cpd21035), C12H11N4O2*, charge 0, SMILES [*]N1C2=CC(C)=C(C)C=C2NC2C(=O)NC(=O)N=C21
- O2 (MNXM735438; chebi:15379), O2, charge 0, SMILES O=O

The same reaction in each source database:
- ModelSEED rxn46828: O2 + Reduced flavin + fenbendazole = H2O + H+ + Flavin + fenbendazole S-oxide
